RHEA:22124: acetylajmaline esterase

Enzyme classification: EC 3.1.1.80, acetylajmaline esterase
Equation: 17-O-acetylajmaline + H2O = ajmaline + acetate + H(+)
Left side:
- 17-O-acetylajmaline [17-O-acetylajmalinium]: CHEBI:58679; formula C22H29N2O3, charge 1; SMILES CC[C@H]1[C@@H]2C[C@H]3[C@@H]4N(C)c5ccccc5[C@]45C[C@@H](C2[C@H]5OC(C)=O)[NH+]3[C@@H]1O
- H2O [water]: CHEBI:15377; formula H2O, charge 0; SMILES O
Right side:
- ajmaline [ajmalinium]: CHEBI:58567; formula C20H27N2O2, charge 1; SMILES CC[C@H]1[C@@H]2C[C@H]3[C@@H]4N(C)c5ccccc5[C@]45C[C@@H](C2[C@H]5O)[NH+]3[C@@H]1O
- acetate: CHEBI:30089; formula C2H3O2, charge -1; SMILES CC(=O)[O-]
- H(+) [hydron]: CHEBI:15378; formula H, charge 1; SMILES [H+]
Reaction SMILES (left to right): [H][C@@]12C[C@@H]3C4[C@@H](OC(C)=O)[C@]5(C[C@@H]4[NH+]1[C@H](O)[C@H]3CC)C1=C(C=CC=C1)N(C)[C@H]52.[H]O[H]>>[H][C@@]12N(C)C3=C(C=CC=C3)[C@]13C[C@H]1C([C@H]4C[C@]2([H])[NH+]1[C@H](O)[C@H]4CC)[C@H]3O.CC(=O)[O-].[H+]
Status: approved, chemically balanced.
Gene Ontology function: GO:0033879 acetylajmaline esterase activity
Cross-references: MetaCyc RXN-8222; KEGG R07513

Enzymes curated in Swiss-Prot (4 proteins, 2 organisms):
- Rauvolfia serpentina (Serpentine wood) (Ophioxylon serpentinum): AAE1, Acetylajmalan esterase 1 (P0DXJ4; physiological direction left-to-right; by similarity); AAE2, Acetylajmalan esterase 2 (P0DXJ5; physiological direction left-to-right; by similarity); AAE, Acetylajmalan esterase (Q3MKY2; physiological direction left-to-right; experimental; PMID:16133216)
- Rauvolfia verticillata (Common devil-pepper) (Dissolena verticillata): AAE, Acetylajmalan esterase (P86830; experimental; PMID:16133216)

Literature: PMID:2955586, PMID:16133216
